Curated chemical-gene interactions, Comparative Toxicogenomics Database
Organism: Homo sapiens

The compound results in decreased phosphorylation of protein:
- MAPK1, MAPK3 (PMID 15263067)

Interactions in context:
- the compound inhibits the reaction [[Tetradecanoylphorbol Acetate co-treated with Ionomycin] results in increased expression of JUN mRNA] (PMID 15263067)
- the compound inhibits the reaction [[Tetradecanoylphorbol Acetate co-treated with Ionomycin] results in increased activity of KRAS protein] (PMID 15263067)
- the compound inhibits the reaction [Guanosine 5'-O-(3-Thiotriphosphate) results in increased activity of RAC1 protein] (PMID 15263067)

Effects on cell and tissue processes:
- the compound results in increased histamine secretion mediated by immunoglobulin, in Foreskin, Skin, Mast Cells, Cells, Cultured (PMID 2412468)

Compound: Thiamylal (MeSH D013840)
